Possible signaling pathways for tetrandrine-induced apoptosis in NPC-TW 076 human nasopharyngeal carcinoma cells
Tetrandrine Induces Apoptosis of Human Nasopharyngeal Carcinoma NPC-TW 076 Cells through Reactive Oxygen Species Accompanied by an Endoplasmic Reticulum Stress Signaling Pathway. Ya-Jing Lin, et al. Molecules. 2016 Oct;21(10):1353. PMC6273859, Figure 7

The possible signaling pathways for tetrandrine-induced apoptosis in NPC-TW 076 human nasopharyngeal carcinoma cells.

Text mining of the figure suggests these Homo sapiens genes: FAS, BAX, BID
